N,N'-Chitobiosyldiphosphodolichol (cpd31382) in ModelSEED biochemistry

KEGG G00002

Formed in:
- UDP-N-acetylglucosamine + N-Acetyl-D-glucosaminyldiphosphodolichol <=> UDP + N,N'-Chitobiosyldiphosphodolichol (rxn39565)
Consumed in:
- GDP-mannose + N,N'-Chitobiosyldiphosphodolichol <=> GDP + (GlcNAc)2(Man)1(PP-Dol)1 (rxn39567)